Curated chemical-gene interactions, Comparative Toxicogenomics Database
Organism: Gallus gallus

The compound results in decreased activity of protein:
- RAC1 (PMID 35508807)

Effects on cell and tissue processes:
- the compound inhibits the reaction [cyclopiazonic acid results in increased neutrophic extracellular trap formation], in Granulocytes (PMID 35508807)

Compound: NSC 23766 (MeSH C487513)
